MNXR165639: magnesium chelatase

Reaction: protoporphyrin IX + ATP + Mg(2+) + H2O = 3 H(+) + ADP + Mg-protoporphyrin IX + phosphate
Mass and charge balanced.
EC numbers: 6.6.1.1 (magnesium chelatase)

The same reaction in each source database:
- Rhea 13961: protoporphyrin IX + Mg(2+) + ATP + H2O = Mg-protoporphyrin IX + ADP + phosphate + 3 H(+)
